UDP-N-acetyl-alpha-D-glucosamine biosynthesis in Streptococcus pyogenes serotype M5 (strain Manfredo)

Class: Nucleotide-sugar biosynthesis

Sub-pathway: N-acetyl-alpha-D-glucosamine 1-phosphate from alpha-D-glucosamine 6-phosphate (route II)
Step 2 of 2: Bifunctional protein GlmU, gene glmU (SpyM51503), UniProt A2RG45, EC 2.7.7.23, 2.3.1.157
  alpha-D-glucosamine 1-phosphate + acetyl-CoA = N-acetyl-alpha-D-glucosamine 1-phosphate + CoA + H(+) [RHEA:13725]
  N-acetyl-alpha-D-glucosamine 1-phosphate + UTP + H(+) = UDP-N-acetyl-alpha-D-glucosamine + diphosphate [RHEA:13509]
  Cofactors: Mg(2+)
  Location: Cytoplasm
  Evidence for the pathway: by sequence model

Sub-pathway: UDP-N-acetyl-alpha-D-glucosamine from N-acetyl-alpha-D-glucosamine 1-phosphate
Step 1 of 1: Bifunctional protein GlmU, gene glmU (SpyM51503), UniProt A2RG45, EC 2.7.7.23, 2.3.1.157
  alpha-D-glucosamine 1-phosphate + acetyl-CoA = N-acetyl-alpha-D-glucosamine 1-phosphate + CoA + H(+) [RHEA:13725]
  N-acetyl-alpha-D-glucosamine 1-phosphate + UTP + H(+) = UDP-N-acetyl-alpha-D-glucosamine + diphosphate [RHEA:13509]
  Cofactors: Mg(2+)
  Location: Cytoplasm
  Function: Catalyzes the last two sequential reactions in the de novo biosynthetic pathway for UDP-N-acetylglucosamine (UDP-GlcNAc). The C-terminal domain catalyzes the transfer of acetyl group from acetyl coenzyme A to glucosamine-1-phosphate (GlcN-1-P) to produce N-acetylglucosamine-1-phosphate (GlcNAc-1-P), which is converted into UDP-GlcNAc by the transfer of uridine 5-monophosphate (from uridine 5-triphosphate), a reaction catalyzed by the N-terminal domain.
  Evidence for the pathway: by sequence model
